Text mining of the figure suggests these Homo sapiens genes: EGF, CD47, SIRPA, FUSE
Text mining of the figure suggests these Mus musculus genes: Egf, Cd47, Sirpa

Caption: Schematic of the intracellular delivery of EV-mimetic with RNAi cargo to OC. Increased targeting of therapeutic EV-mimetic to OC cells and extension of their half-life of EV-mimetic in extracellular space can be achieved by coating EV-mimetics with molecules that enable specific targeting of tumor cells (such as EGF) or with molecules that enable escape of phagocytosis by macrophages (synthetic peptide CD47). Interaction of CD47 with SIRPα receptor on macrophages (MΦ) impedes the clearance of EV-mimetics and enhances accumulation in target tissue (1). After encountering the target cell, the EV-mimetic is typically bound to its surface via cell-surface receptors, integrins, etc. After establishing an interaction with the cell surface, EV-mimetics can be taken up by the OC cell via two mechanisms of internalization: firstly, involving direct fusion with the plasma membrane (2) or secondly via endocytosis; whereby EV-mimetics are taken up by early endosome (3). siRNA cargo is released into the cytoplasm (4). siRNA recognize and degrade targeted messenger RNAs (mRNAs) (5). This in turn leads to the suppression of OC and increases overall survival (6). Early endosomes will gradually transform into late endosomes (7) and possible release of siRNA to the cytoplasm (8). Further down the endocytic pathway, endosomes fuse with lysosomes, consequently cargo that has not been released to the cytoplasm will be degraded (9). Adapted from O’Brien et al. [].
Paper: Engineered EV-Mimetic Nanoparticles as Therapeutic Delivery Vehicles for High-Grade Serous Ovarian Cancer. Amal A. Al-Dossary, et al. Cancers (Basel). 2021 Jun;13(12):3075. PMC8234974, F3
Pathway figure: Engineered EV-Mimetic Nanoparticles as Therapeutic Delivery Vehicles for High-Grade Serous Ovarian Cancer
